WANG_MIR171C
Arabidopsis thaliana, PlantGSEA

Putative targets of miR171c by Wang et al. Prediction and identification of Arabidopsis thaliana microRNAs and their mRNA targets, Genome Biology 2004, 5:R65

Collection: other

Genes (12):
HAM2 HAM3 AAP2 AT4G05470 AT4G23580 HAM1 AAP8 AT5G07670 AT2G19630 AT5G22670 AT2G29060 ZTL
